Beta-catenin phosphorylation cascade

Organism: Homo sapiens
Source: Reactome R-HSA-196299

Degradation of beta-catenin is initiated following amino-terminal serine/threonine phosphorylation. Phosphorylation of B-catenin at S45 by CK1 alpha primes the subsequent sequential GSK-3-mediated phosphorylation at Thr41, Ser37 and Ser33 (Amit et al., 2002 ; Lui et al., 2002).
Evidence (PubMed): 12000790, 11955436

Parent pathway: Degradation of beta-catenin by the destruction complex

Steps in order:

Step 1: Phosphorylation of beta-catenin at Ser45 by CK1 alpha
Inputs: CTNNB1:destruction complex + ATP
Outputs: ADP + p-S45 CTNNB1:p-Axin:GSK3:CK1alpha:ub-APC:PP2A:AMER1 complex
Compartment: cytosol
Catalyst: CTNNB1:destruction complex, protein serine/threonine kinase activity (EC 2.7.11.-)
CK1a binds to Axin and phosphorylates beta-catenin at Ser45 priming GSK3 mediated phosphorylation at the more N-terminal residues (Amit et al., 2002; Liu et al., 2002; Yanagawa et al., 2002).
Where:
  CTNNB1:destruction complex = complex of CTNNB1, p-AXIN:GSK3:CK1alpha:ub-APC:PP2A:AMER1 complex
  p-AXIN:GSK3:CK1alpha:ub-APC:PP2A:AMER1 complex = complex of GSK3B, PP2A, K63polyUb-APC, AMER1, CSNK1A1, p-T481,S486,S493-AXIN1
  PP2A = complex of PP2A regulatory subunit B56, PP2A-catalytic subunit C, PP2A-subunit A
  PP2A regulatory subunit B56 = any of PPP2R5A, PPP2R5B, PPP2R5D, PPP2R5C, PPP2R5E
  PP2A-catalytic subunit C = any of PPP2CA, PPP2CB
  PP2A-subunit A = any of PPP2R1A, PPP2R1B
  K63polyUb-APC: with ubiquitinylated lysine
  p-T481,S486,S493-AXIN1: with O-phospho-L-threonine at 481, O-phospho-L-serine at 486, O-phospho-L-serine at 493
  p-S45 CTNNB1:p-Axin:GSK3:CK1alpha:ub-APC:PP2A:AMER1 complex = complex of p-S45 CTNNB1, p-AXIN:GSK3:CK1alpha:ub-APC:PP2A:AMER1 complex
  p-S45 CTNNB1: with O-phospho-L-serine at 45
Evidence (PubMed): 12000790
Follows, from another pathway: Association of beta-catenin with the destruction complex (in Degradation of beta-catenin by the destruction complex)
Leads to: step 2

Step 2: Phosphorylation of phospho-(Ser45 ) at Thr 41 by GSK-3
Inputs: p-S45 CTNNB1:p-Axin:GSK3:CK1alpha:ub-APC:PP2A:AMER1 complex + ATP
Outputs: p-T41,S45 CTNNB1:p-AXIN:GSK3:CK1alpha:ub-APC:PP2A:AMER1 complex + ADP
Compartment: cytosol
Catalyst: p-S45 CTNNB1:p-Axin:GSK3:CK1alpha:ub-APC:PP2A:AMER1 complex, protein serine/threonine kinase activity (active unit: GSK3B) (EC 2.7.11.-)
Inhibited by: FRAT1,2:GSK3beta
Following CKI-mediated phosphorylation at Ser45, beta-catenin is phosphorylated by GSK3 at Thr41.
Where:
  p-T41,S45 CTNNB1:p-AXIN:GSK3:CK1alpha:ub-APC:PP2A:AMER1 complex = complex of p-T41,S45 CTNNB1, p-AXIN:GSK3:CK1alpha:ub-APC:PP2A:AMER1 complex
  p-T41,S45 CTNNB1: with O-phospho-L-serine at 45, O-phospho-L-threonine at 41
  FRAT1,2:GSK3beta = complex of GSK3B, FRAT1,2
  FRAT1,2 = any of FRAT2, FRAT1
Evidence (PubMed): 11955436
Leads to: step 3

Step 3: Phosphorylation of phospho- (Ser45, Thr41) beta-catenin at Ser37 by GSK-3
Inputs: p-T41,S45 CTNNB1:p-AXIN:GSK3:CK1alpha:ub-APC:PP2A:AMER1 complex + ATP
Outputs: ADP + p-S37,T41,S45 CTNNB1:p-AXIN:GSK3:CK1alpha:ub-APC:PP2A:AMER1 complex
Compartment: cytosol
Catalyst: p-T41,S45 CTNNB1:p-AXIN:GSK3:CK1alpha:ub-APC:PP2A:AMER1 complex, protein serine/threonine kinase activity (active unit: GSK3B) (EC 2.7.11.-)
Inhibited by: FRAT1,2:GSK3beta
Phospho-(Ser45, Thr41) beta-catenin is phosphorylated by GSK3 at Ser37.
Where:
  p-S37,T41,S45 CTNNB1:p-AXIN:GSK3:CK1alpha:ub-APC:PP2A:AMER1 complex = complex of p-S37,T41,S45, CTNNB1, p-AXIN:GSK3:CK1alpha:ub-APC:PP2A:AMER1 complex
  p-S37,T41,S45, CTNNB1: with O-phospho-L-serine at 45, O-phospho-L-threonine at 41, O-phospho-L-serine at 37
Evidence (PubMed): 11955436
Leads to: step 4

Step 4: Phosphorylation of phospho-(Ser45,Thr41,Ser37) at Ser33 by GSK-3
Inputs: ATP + p-S37,T41,S45 CTNNB1:p-AXIN:GSK3:CK1alpha:ub-APC:PP2A:AMER1 complex
Outputs: ADP + p-S33,S37,T41,S45-beta-catenin:p-AXIN:GSK3:CK1alpha:ub-APC:PP2A:AMER1 complex
Compartment: cytosol
Catalyst: p-S37,T41,S45 CTNNB1:p-AXIN:GSK3:CK1alpha:ub-APC:PP2A:AMER1 complex, protein serine/threonine kinase activity (active unit: GSK3B) (EC 2.7.11.-)
Inhibited by: FRAT1,2:GSK3beta
Beta-catenin is then phosphorylated at Ser33. Phosphorylated S37 and S33 together with neighboring residues constitute the recognition motif for beta-TrCP.
Where:
  p-S33,S37,T41,S45-beta-catenin:p-AXIN:GSK3:CK1alpha:ub-APC:PP2A:AMER1 complex = complex of p-S33,S37,T41,S45 CTNNB1, p-AXIN:GSK3:CK1alpha:ub-APC:PP2A:AMER1 complex
  p-S33,S37,T41,S45 CTNNB1: with O-phospho-L-serine at 45, O-phospho-L-threonine at 41, O-phospho-L-serine at 37, O-phospho-L-serine at 33
Evidence (PubMed): 11955436
Leads on, in another pathway, to: Phosphorylation of APC component of the destruction complex (in Degradation of beta-catenin by the destruction complex)

Genes (17): AMER1, APC, AXIN1, CSNK1A1, CTNNB1, FRAT1, FRAT2, GSK3B, PPP2CA, PPP2CB, PPP2R1A, PPP2R1B, PPP2R5A, PPP2R5B, PPP2R5C, PPP2R5D, PPP2R5E